MNXR160034: O antigen group O:56 flippase

Reaction: Periplasmic O antigen group O:56 repeat unit on undecaprenyl diphosphate carrier [side 1] = Periplasmic O antigen group O:56 repeat unit on undecaprenyl diphosphate carrier [side 2]
Mass and charge balanced. Transport between compartments.
Compounds:
- Periplasmic O antigen group O:56 repeat unit on undecaprenyl diphosphate carrier (MNXM1094375; biggM:udcdpglcnac_a1_3_galnac_b1_4_rib_b1_3_qui4N)

The same reaction in each source database:
- BiGG OA56F (O antigen group O:56 flippase): Periplasmic O antigen group O:56  repeat unit on undecaprenyl diphosphate carrier [periplasm] = Periplasmic O antigen group O:56  repeat unit on undecaprenyl diphosphate carrier [cytosol]
